Transcriptome Analysis of Chinese Cabbage Provides Insights into the Basis of Understanding the Lignin Affected by Low Temperature
Transcriptome Analysis of Chinese Cabbage Provides Insights into the Basis of Understanding the Lignin Affected by Low Temperature. Yun Dai, et al. Genes (Basel). 2022 Nov;13(11):2084. PMC9690211, F6

Lignin synthesis pathway of Chinese cabbage under low temperature. The nine circles of the heat map correspond to nine treatments. The gray boxes indicate different genes. The total number of genes in the brackets indicate black font, and the number of DEGs indicate red font.

Automatic matches of the figure's words to Homo sapiens gene names (unchecked): CAD, COMT, VCL
